Regulon: LiuR regulon
Organism: Agrobacterium tumefaciens str. C58 (Cereon)
Source: RegPrecise 3
Regulator type: Transcription factor
Regulation mode: repressor
Size: 18 genes in 9 operons
Method: comparative genomics reconstruction; positions are relative to the first gene's start codon
Biological process: Branched-chain amino acid degradation
Regulator family: MerR
Regulator locus tag: Atu1546
Regulog: LiuR - Rhizobiales

Regulated operons:
- PF03060. Site: ACTTACGTGCGCGTAAAC at -37 (score 4.7). Genes: PF03060 (Atu0415): Dioxygenases related to 2-nitropropane dioxygenase.
- acdH2-echH. Site: ATTGACGTTTACGTAAAA at -71 (score 6.4). Genes: acdH2 (Atu0732): Acyl-CoA dehydrogenase (EC 1.3.99.3); echH (Atu0733): Enoyl-CoA hydratase (EC 4.2.1.17).
- mdh-sucC-sucD-sucA-sucB. Site: TCTTACGTTTACGTAAGA at -160 (score 6). Genes: mdh (Atu2639): Malate dehydrogenase (EC 1.1.1.37); sucC (Atu2638): Succinyl-CoA ligase [ADP-forming] beta chain (EC 6.2.1.5); sucD (Atu2637): Succinyl-CoA ligase [ADP-forming] alpha chain (EC 6.2.1.5); sucA (Atu2636): 2-oxoglutarate dehydrogenase E1 component (EC 1.2.4.2); sucB (Atu2635): Dihydrolipoamide succinyltransferase component (E2) of 2-oxoglutarate dehydrogenase complex (EC 2.3.1.61).
- etfB-etfA-hbdA. Site: ATTTACGTTAACGTCAAC at -160 (score 5.6). Genes: etfB (Atu3595): Electron transfer flavoprotein, beta subunit; etfA (Atu3596): Electron transfer flavoprotein, alpha subunit; hbdA (Atu3597): 3-hydroxybutyryl-CoA dehydrogenase (EC 1.1.1.157).
- PF09917. Site: TTTTACGTGAACGTCAAA at -208 (score 5.4). Genes: PF09917 (Atu1009): Protein of unknown function, PF09917.
- fadD. Site: ATTGACGTTTACGTTAGA at -243 (score 5.9). Genes: fadD (Atu0405): Long-chain-fatty-acid--CoA ligase (EC 6.2.1.3).
- etfD. Site: TATTACGTGCACGTAAAA at -231 (score 5.2). Genes: etfD (Atu0994): Electron transfer flavoprotein-ubiquinone oxidoreductase (EC 1.5.5.1).
- acdH-acdA-acdB. Sites: TTTGACGTTTACGCGCAC at -84 (score 5.2); GTTTACGCGCACGTCAAA at -78 (score 4.6). Genes: acdH (Atu0501): Acyl-CoA dehydrogenase (EC 1.3.99.3); acdA (Atu0502): 3-ketoacyl-CoA thiolase (EC 2.3.1.16) @ Acetyl-CoA acetyltransferase (EC 2.3.1.9); acdB (Atu0503): Enoyl-CoA hydratase [isoleucine degradation] (EC 4.2.1.17) / 3-hydroxyacyl-CoA dehydrogenase (EC 1.1.1.35) / 3-hydroxybutyryl-CoA epimerase (EC 5.1.2.3).
- liuR1. Sites: ATTGACTTTTACGTGAAG at -56 (score 5); TTTTACGTGAAGGTCAAA at -50 (score 4.8). Genes: liuR1 (Atu1546): Predicted transcriptional regulator LiuR of leucine degradation pathway, MerR family.
